Kinetic measurements of one enzymatic reaction
Arabidopsis thaliana: adenosylmethionine decarboxylase (EC 4.1.1.50).
  - forward direction; rate law Mixed noncompetitive inhibition; recombinant; pH 7, 37 °C; Ki(Methylglyoxal bis(guanylhydrazone)) 1.5e-07 M, concentration(Methylglyoxal bis(guanylhydrazone)) 0 to 1e-06 M, concentration(S-Adenosyl-L-methionine) 5e-06 to 0.0003 M
Arabidopsis thaliana: adenosylmethionine decarboxylase (EC 4.1.1.50), SAMDC1 (Q96286). Source: Identification of functionally important residues of Arabidopsis thaliana S-adenosylmethionine decarboxylase (PMID 10578049).
  - forward direction; recombinant; pH 7, 37 °C; Vmax 0.001653 ± 1.667e-05 M s^-1 g^-1, kcat/Km(S-Adenosyl-L-methionine) 1.983e+06 ± 8.333e+04 M^-1 s^-1, kcat 45.83 ± 2 s^-1, Km(S-Adenosyl-L-methionine) 2.31e-05 ± 1e-07 M, concentration(S-Adenosyl-L-methionine) 5e-06 to 0.0003 M
Brassica rapa subsp. pekinensis: adenosylmethionine decarboxylase (EC 4.1.1.50).
  - forward direction; pH 7.2, 28 °C; concentration(S-Adenosyl-L-methionine) 1.5e-05 to 0.0001 M, Km(S-Adenosyl-L-methionine) 3.8e-05 M
  - forward direction; rate law Competitive product inhibition; pH 7.2, 28 °C; concentration(S-Adenosylmethioninamine) 0 to 3.62e-05 M, concentration(S-Adenosyl-L-methionine) 1.5e-05 to 0.0001 M, Ki(S-Adenosylmethioninamine) 6e-06 M
  - forward direction; rate law Competitive inhibition; pH 7.2, 28 °C; Ki(Methylglyoxal bis(guanylhydrazone)) 6e-07 M, concentration(Methylglyoxal bis(guanylhydrazone)) 0 to 6e-06 M, concentration(S-Adenosyl-L-methionine) 1.5e-05 to 0.0001 M
Catharanthus roseus: adenosylmethionine decarboxylase (EC 4.1.1.50), SAMDC (Q42679). Source: cDNAs for S-adenosyl-L-methionine decarboxylase from Catharanthus roseus, heterologous expression, identification of the proenzyme-processing site, evidence for the presence of both subunits in the active enzyme, and a conserved region in the 5' mRNA leader (PMID 7883014).
  - forward direction; recombinant; pH 7.5, 37 °C; concentration(S-Adenosyl-L-methionine) 1.8e-05 to 7.2e-05 M, Km(S-Adenosyl-L-methionine) 3.5e-05 to 4e-05 M, concentration(unknown compound) 0.004 mg/ml
Escherichia coli: adenosylmethionine decarboxylase (EC 4.1.1.50), speD (P0A7F6). Source: S-(5'-deoxy-5'-adenosyl)-1-ammonio-4-(methylsulfonio)-2-cyclopentene: A potent, enzyme-activated irreversible inhibitor of S-adenosylmethionine decarboxylase (PMID 1507205).
  - forward direction; inhibited by S-(5'-Deoxy-5'-adenosyl)-1-ammonio-4-(methylsulfonio)-2-cyclopentene; rate law Irreversible inactivation; pH 7.4, 37 °C; Vmax 1.333e-05 mol s^-1 g^-1, kinact 0.002217 s^-1, Ki(S-(5'-Deoxy-5'-adenosyl)-1-ammonio-4-(methylsulfonio)-2-cyclopentene) 1.83e-05 M, concentration(S-(5'-Deoxy-5'-adenosyl)-1-ammonio-4-(methylsulfonio)-2-cyclopentene) 7e-06 to 3e-05 M, concentration(unknown compound) 0.025 mg/ml, concentration(S-Adenosyl-L-methionine) 2e-05 M
Glycine max: arginine decarboxylase (EC 4.1.1.19).
  - forward direction; rate law Michaelis-Menten; recombinant; pH 7.6, 37 °C; Km(S-Adenosyl-L-methionine) 8.15e-06 M
  - forward direction; rate law Competitive inhibition; recombinant; pH 7.6, 37 °C; Km(S-Adenosyl-L-methionine) 8.15e-06 M, Ki(Methylglyoxal bis(guanylhydrazone)) 1.3e-07 M
Homo sapiens: adenosylmethionine decarboxylase (EC 4.1.1.50), AMD1 (P17707). Source: Putrescine activated S-adenosylmethionine decarboxylase from Trypanosoma brucei brucei (PMID 1480164).
  - forward direction; inhibited by Ethylglyoxal bis(guanylhydrazone); cofactor Putrescine
  - forward direction; inhibited by Methylglyoxal bis(guanylhydrazone); cofactor Putrescine
Homo sapiens: adenosylmethionine decarboxylase (EC 4.1.1.50), AMD1 (P17707). Source: Trypanosoma cruzi has not lost its S-adenosylmethionine decarboxylase: characterization of the gene and the encoded enzyme (PMID 9677309).
  - forward direction; activated by Putrescine; inhibited by Methylglyoxal bis(guanylhydrazone)
Mammalia: adenosylmethionine decarboxylase (EC 4.1.1.50). Source: Mathematical modeling of polyamine metabolism in mammals (PMID 16709566).
  - forward direction; activated by Putrescine; inhibited by Spermine; concentration(Spermine) 1e-08 M, Ki(Spermine) 0.0005 M, Ki(S-Adenosylmethioninamine) 2.5e-06 M, Km(S-Adenosyl-L-methionine) 5e-05 M, Vmax 6.124e-09 M s^-1, concentration(Putrescine) 1e-08 M, volume 1 l, concentration(S-Adenosyl-L-methionine) 1e-08 M, Activation constant(Putrescine) 5e-07 M, concentration(S-Adenosylmethioninamine) 1e-08 M
Methanocaldococcus jannaschii: adenosylmethionine decarboxylase (EC 4.1.1.50), speH (Q57763). Source: Catalytic properties of the archaeal S-adenosylmethionine decarboxylase from Methanococcus jannaschii (PMID 14573607).
  - forward direction; rate law Michaelis-Menten; recombinant; pH 7.5, 22 °C; Km(S-Adenosyl-L-methionine) 9.5e-05 M, Vmax 6.167e-07 mol s^-1 g^-1, kcat 0.00075 s^-1
  - forward direction; inhibited by Methylglyoxal bis(guanylhydrazone); rate law Competitive inhibition; recombinant; pH 6.5, 22 °C; Ki(Methylglyoxal bis(guanylhydrazone)) 0.0001 M, concentration(Methylglyoxal bis(guanylhydrazone)) 2.5e-05 M, concentration(S-Adenosyl-L-methionine) 0.095 M
  - forward direction; inhibited by Methylglyoxal bis(guanylhydrazone)
Sulfolobus solfataricus: adenosylmethionine decarboxylase (EC 4.1.1.50), speH (Q9UWY8). Source: S-adenosylmethionine decarboxylase from the thermophilic archaebacterium Sulfolobus solfataricus. Purification, molecular properties and studies on the covalently bound pyruvate (PMID 1649051).
  - forward direction; cofactor Pyruvate; pH 7.4, 70 °C; Km(S-Adenosyl-L-methionine) 9.6e-05 M
  - forward direction; inhibited by Methylglyoxal bis(guanylhydrazone); cofactor Pyruvate; rate law Competitive inhibition; pH 7.4, 70 °C; Ki(Methylglyoxal bis(guanylhydrazone)) 3.3e-05 M
Trypanosoma brucei brucei: adenosylmethionine decarboxylase (EC 4.1.1.50), P50244. Source: Putrescine activated S-adenosylmethionine decarboxylase from Trypanosoma brucei brucei (PMID 1480164).
  - forward direction; inhibited by Methylglyoxal bis(guanylhydrazone); cofactor Putrescine
  - forward direction; inhibited by Ethylglyoxal bis(guanylhydrazone); cofactor Putrescine
Trypanosoma cruzi: adenosylmethionine decarboxylase (EC 4.1.1.50).
  - forward direction; rate law Michaelis-Menten; recombinant; pH 7.4; Vmax 5e-08 mol s^-1 g^-1, Km(S-Adenosyl-L-methionine) 0.00021 ± 4e-05 M, concentration(Putrescine) 0.0025 M, concentration(S-Adenosyl-L-methionine) 1e-05 to 0.0006 M, concentration(unknown compound) 0.004 to 0.04 mg/ml
Trypanosoma cruzi: adenosylmethionine decarboxylase (EC 4.1.1.50), O76240. Source: Trypanosoma cruzi has not lost its S-adenosylmethionine decarboxylase: characterization of the gene and the encoded enzyme (PMID 9677309).
  - forward direction; activated by Putrescine; inhibited by Spermine
  - forward direction; activated by Putrescine; inhibited by Methylglyoxal bis(guanylhydrazone)
  values for wildtype, pH 7.4: Km(S-Adenosyl-L-methionine) 0.00021 M

Reaction: S-Adenosyl-L-methionine <-> CO2 + S-Adenosylmethioninamine (SABIO-RK)